Automatic matches of the figure's words to Homo sapiens gene names (unchecked): PPARA, HNF4A, PPARD, PPARGC1A, XBP1, PPARGC1B, SREBF2, SREBF1

Caption: Reported is the cross-talk among the transcription factors (TF) in bovine liver uncovered to be either activated or inhibited by Ingenuity Pathway Analysis (IPA). Using IPA database, it revealed the potential up-stream endogenous chemicals, growth factors, and cytokines affecting the activation or inhibition of the TF. The TF network included all the transcription factors and ligand-dependent nuclear receptors. The network allows visualizing the interaction among TF, the overall estimated activation or inhibition, the up- or down-regulation, the up-stream activators or inhibitors, and the enriched functions (light blue shade) or pathways (yellow shade) with the larger number of differentially expressed genes.
Paper: The Impact of Intramammary Escherichia coli Challenge on Liver and Mammary Transcriptome and Cross-Talk in Dairy Cows during Early Lactation Using RNAseq. K. M. Moyes, et al. PLoS One. 2016;11(6):e0157480. PMC4919052, F7
Pathway figure: Impact of Intramammary Escherichia coli Challenge on Liver and Mammary Transcriptome and Cross-Talk in Dairy Cows during Early Lactation Using RNAseq
